Organism: Escherichia coli K-12 MG1655
Source: RegulonDB 14.5
Location: 34781-41931, reverse strand
Promoter sequences: the transcription start is the capital letter

Genes in order:
1. caiT (b0040): L-carnitine:γ-butyrobetaine antiporter
2. caiA (b0039): crotonobetainyl-CoA reductase
3. caiB (b0038): γ-butyrobetainyl-CoA:carnitine CoA transferase
4. caiC (b0037): carnitine—CoA ligase
5. caiD (b0036): crotonobetainyl-CoA hydratase
6. caiE (b0035): putative transferase CaiE

Transcription units:
- caiC, caiD, caiE, from promoter caiCp. Weak evidence, PMID 16862137, 31992590.
- caiT, caiA, caiB, caiC, caiD, caiE, from promoter caiTp (sigma70), start -106 from caiT, sequence cgaaacaaaaatgtgataccaatcacagaatacagcttattgaatacccattatgagttaGccattaacgcgtccacgagg; activated by CaiF-L-carnitine, FNR, ArcA-phosphorylated, CRP-cyclic-AMP; repressed by H-NS. Weak evidence, PMID 8631699, 7815937, 40049517, 31992590.

Operon: caiTABCDE
